An enzyme

Reaction:
butanoyl-CoA + H2O + glyoxylate = 3-ethylmalate + CoA

Reactions in KEGG:
3-Ethylmalate + CoA <=> Butanoyl-CoA + H2O + Glyoxylate (R01180)

Substrates:
butanoyl-CoA; H2O; glyoxylate

Products:
3-ethylmalate; CoA

Pathways:
Glyoxylate and dicarboxylate metabolism (map00630)

This enzyme is 3-ethylmalate synthase.
EC 2.3.3.7
Class: Transferases > Acyltransferases > Acyl groups converted into alkyl groups on transfer
Systematic name: butanoyl-CoA:glyoxylate C-butanoyltransferase (thioester-hydrolysing, 1-carboxypropyl-forming)
Also called: 2-ethyl-3-hydroxybutanedioate synthase; 3-ethylmalate glyoxylate-lyase (CoA-butanoylating)

History:
EC 2.3.3.7 created 1965 as EC 4.1.3.10, modified 1983, transferred 2002 to EC 2.3.3.10

References:
RAMASARMA T and GIRI KV. Phosphoglucose isomerase of green gram (Phaseolus radiatus). Arch Biochem Biophys 62:91-6 (1956) PMID:13314642
